One subsystem of OptFlux repository model iCyj826, a genome-scale metabolic model of an organism that the file does not name: 11 reactions and 13 genes.
The model file names no subsystems; reactions are grouped by the subsystem or pathway that their identifiers have in BiGG, VMH, KEGG or MetaCyc, so a group may be only a fragment of its pathway.

- H2O + Acetyl-CoA + 2-Oxobutyrate => H+ + CoA + (R)-2-Ethylmalate in the cytosol. (R)-2-Ethylmalate 2-oxobutanoyl-lyase (CoA-acylating) (EC 2.3.3.6), encoded by Cyan7822_4956.
- H2O + Acetylphosphate => 2 H+ + Phosphate + Acetate in the cytosol. Acetyl phosphate phosphohydrolase (EC 3.6.1.7), encoded by Cyan7822_1071.
- H2O + NAD + L-Lactaldehyde => NADH + 2 H+ + L-Lactate in the cytosol. (S)-lactaldehyde:NAD+ oxidoreductase (EC 1.2.1.22), encoded by Cyan7822_1778.
- H2O + NAD + 2-Oxopropanal => NADH + Pyruvate + 2 H+ in the cytosol. Pyruvaldehyde:NAD+ oxidoreductase (EC 1.2.1.22), encoded by Cyan7822_1778.
- H2O + Pyruvate + ATP => H+ + AMP + Phosphate + Phosphoenolpyruvate in the cytosol. ATP:pyruvate,water phosphotransferase (EC 2.7.9.2), encoded by Cyan7822_1627 or Cyan7822_2543 or Cyan7822_5418.
- H2O + CO2 + Phosphoenolpyruvate => Oxaloacetate + 2 H+ + Phosphate in the cytosol. Orthophosphate:oxaloacetate carboxyl-lyase (phosphorylating) (EC 4.1.1.31), encoded by Cyan7822_2645.
- Acetyl-CoA + Formate <=> Pyruvate + CoA in the cytosol. Acetyl-CoA:formate C-acetyltransferase (EC 2.3.1.54), encoded by Cyan7822_2196 or Cyan7822_3117.
- H2O + Acetyl-CoA + Glyoxalate => H+ + CoA + L-Malate in the cytosol. L-Malate glyoxylate-lyase (CoA-acetylating) (EC 2.3.3.9), encoded by Cyan7822_2460.
- NAD + L-Malate => NADH + Pyruvate + CO2 in the cytosol. (S)-Malate:NAD+ oxidoreductase(oxaloacetate-decarboxylating) (EC 1.1.1.38), encoded by Cyan7822_4201.
- H2O + (R)-S-Lactoylglutathione => H+ + GSH + D-Lactate in the cytosol. S-(2-Hydroxyacyl)glutathione hydrolase (EC 3.1.2.6), encoded by Cyan7822_3732.
- GSH + 2-Oxopropanal => (R)-S-Lactoylglutathione in the cytosol. (R)-S-Lactoylglutathione methylglyoxal-lyase (isomerizing) (EC 4.4.1.5), encoded by Cyan7822_1048.

Subsystem: Pyruvate metabolism